neurotensin 69L
Rattus norvegicus, Comparative Toxicogenomics Database, MeSH C407426

Neurotensin 69L results in increased expression of mRNA:
- Drd1, Drd2, Th (PMID 17113052)
